Reaction: 4alpha-methylhydroxy-5alpha-cholest-7,24-dien-3beta-ol + FERROCYTOCHROME-B5 + NAD(+) + H2O = NADH + FERRICYTOCHROME-B5 + O2 + 4alpha-methyl-5alpha-cholesta-7,24-dien-3beta-ol
Not balanced or not checked.

The same reaction in each source database:
- ModelSEED: NADH + O2 + H+ + 24-dehydrolophenol + FERRICYTOCHROME-B5 = H2O + NAD + 4alpha-hydroxymethyl-5alpha-cholesta-7,24-dien-3beta-ol + FERROCYTOCHROME-B5

Names: RXN-11956.c
EC numbers: 1.14.13.-
Source identifiers: ModelSEED rxn22269
MetaNetX MNXR176230
